Organism: Corynebacterium glutamicum (strain ATCC 13032 / DSM 20300 / JCM 1318 / BCRC 11384 / CCUG 27702 / LMG 3730 / NBRC 12168 / NCIMB 10025 / NRRL B-2784 / 534)

Member: Pup--protein ligase, gene pafA (Cgl1494), UniProt Q8NQE1, EC 6.3.1.19
  ATP + [prokaryotic ubiquitin-like protein]-L-glutamate + [protein]-L-lysine = ADP + phosphate + N(6)-([prokaryotic ubiquitin-like protein]-gamma-L-glutamyl)-[protein]-L-lysine. PMID:22910360
  Evidence for the pathway: by sequence model

Pathway: protein pupylation (protein modification) in Corynebacterium glutamicum (strain ATCC 13032 / DSM 20300 / JCM 1318 / BCRC 11384 / CCUG 27702 / LMG 3730 / NBRC 12168 / NCIMB 10025 / NRRL B-2784 / 534).
